ochrindoles biosynthetic gene cluster (FunBGCs FBGC00607)

Organism: Aspergillus steynii IBT 23096
Core enzymes: PT (DMATS), NRPS-like

Genes, in cluster order
- P170DRAFT_365047 (PLB46276.1): NRPS-like enzyme P170DRAFT_365047
- P170DRAFT_415228 (PLB46277.1): DMATS-type prenyltransferase P170DRAFT_415228
- P170DRAFT_429405 (PLB46278.1): medium-chain dehydrogenase/reductase P170DRAFT_429405
- P170DRAFT_479193 (PLB46279.1): aminotransferase P170DRAFT_479193
- P170DRAFT_365428 (PLB46280.1): methyltransferase P170DRAFT_365428

References: PMID 29317534, doi:10.1073/pnas.1715954115